Pathway figure: Quinone compounds in particulate matter stimulate oxidative stress in the body
Paper: Gram-negative bacterial outer membrane proteins and lipopolysaccharides key factors linking chicken coop environment and oxidative stress. Xuan Liu, et al. Redox Biol. 2026 Feb;89(NA). PMC12808507, F1
Candidate Homo sapiens genes, from OCR of the figure and alias matching: IL1B, IL6, CRK, MAPK14, MAPK1, AIMP2, GRAP2, AHSA1, POLDIP2, MAPK11, MAPK12, MAPK13, MAPK3, MAPK8, MAPK9, MAPK10, NFKB1, FOS, FOSB, JUN, JUNB, JUND

Caption: Quinone compounds in particulate matter stimulate oxidative stress in the body. Quinone compounds found in particulate matter can trigger ROS production in chickens, leading to heightened expression of IL-1 and IL-6 pro-inflammatory cytokines via p38, MAPK, and JNK pathways
